ptger1c (ZFIN:ZDB-GENE-120917-4)
Organism: Danio rerio
Type: Gene Ontology causal activity model

Annotated activities:
- ptger1c has prostaglandin F receptor activity [direct assay: PMID 22617193]